Organism: Pseudomonas aeruginosa PAO1
Location: Cytoplasmic

Protein: hypothetical protein (putative pseudogene) (PA5532)